4-amino-5-hydroxy-3-(all-trans-hexaprenyl)benzoate + 4 reduced [2Fe-2S]-[ferredoxin] + O2 + 5 H(+) = 3,4-dihydroxy-5-(all-trans-hexaprenyl)benzoate + 4 oxidized [2Fe-2S]-[ferredoxin] + NH4(+) + H2O
Rhea reaction RHEA:58396

Left side:
- 4-amino-5-hydroxy-3-(all-trans-hexaprenyl)benzoate [4-amino-5-hydroxy-3-all-trans-hexaprenylbenzoate]: CHEBI:142619; formula C37H54NO3, charge -1; SMILES CC(C)=CCC/C(C)=C/CC/C(C)=C/CC/C(C)=C/CC/C(C)=C/CC/C(C)=C/Cc1cc(C(=O)[O-])cc(O)c1N
- O2 [dioxygen]: CHEBI:15379; formula O2, charge 0; SMILES O=O
- 4 x reduced [2Fe-2S]-[ferredoxin]: GENERIC:10001; reactive part [2Fe-2S](1+) (CHEBI:33738)
- 5 x H(+) [hydron]: CHEBI:15378; formula H, charge 1; SMILES [H+]
Right side:
- 3,4-dihydroxy-5-(all-trans-hexaprenyl)benzoate [3-hexaprenyl-4,5-dihydroxybenzoate]: CHEBI:58373; formula C37H53O4, charge -1; SMILES CC(C)=CCC/C(C)=C/CC/C(C)=C/CC/C(C)=C/CC/C(C)=C/CC/C(C)=C/Cc1cc(C(=O)[O-])cc(O)c1O
- NH4(+) [ammonium]: CHEBI:28938; formula H4N, charge 1; SMILES [NH4+]
- H2O [water]: CHEBI:15377; formula H2O, charge 0; SMILES O
- 4 x oxidized [2Fe-2S]-[ferredoxin]: GENERIC:10000; reactive part [2Fe-2S](2+) (CHEBI:33737)
Reaction SMILES (left to right): CC(C)=CCC/C(C)=C/CC/C(C)=C/CC/C(C)=C/CC/C(C)=C/CC/C(C)=C/CC1=CC(C(=O)[O-])=CC(O)=C1N.S1[Fe]S[Fe+]1.S1[Fe]S[Fe+]1.S1[Fe]S[Fe+]1.S1[Fe]S[Fe+]1.O=O.[H+].[H+].[H+].[H+].[H+]>>CC(C)=CCC/C(C)=C/CC/C(C)=C/CC/C(C)=C/CC/C(C)=C/CC/C(C)=C/CC1=CC(C(=O)[O-])=CC(O)=C1O.S1[Fe+]S[Fe+]1.S1[Fe+]S[Fe+]1.S1[Fe+]S[Fe+]1.S1[Fe+]S[Fe+]1.[H][N+]([H])([H])[H].[H]O[H]
Status: approved, chemically balanced.

Enzymes curated in Swiss-Prot (1 proteins, 1 organisms):
- Saccharomyces cerevisiae (strain ATCC 204508 / S288c) (Baker's yeast): COQ6, Ubiquinone biosynthesis monooxygenase COQ6, mitochondrial (P53318; experimental; PMID:26260787)

Literature: PMID:26260787
